Organism: Rhizobium leguminosarum bv. trifolii (strain WSM2304)

Sub-pathway: dUMP from dCTP (dUTP route)
Step 2 of 2: Deoxyuridine 5'-triphosphate nucleotidohydrolase, gene dut (Rleg2_4346), UniProt B5ZYI7, EC 3.6.1.23
  dUTP + H2O = dUMP + diphosphate + H(+) [RHEA:10248]
  Cofactors: Mg(2+)
  Function: This enzyme is involved in nucleotide metabolism: it produces dUMP, the immediate precursor of thymidine nucleotides and it decreases the intracellular concentration of dUTP so that uracil cannot be incorporated into DNA.
  Evidence for the pathway: by sequence model

Pathway: dUMP biosynthesis (pyrimidine metabolism) in Rhizobium leguminosarum bv. trifolii (strain WSM2304).
